HOXB8 (homeobox B8)
Signalling relations curated in SPIKE. Organism: Homo sapiens.

Interacts with: PBX1 [PMID 11571641]